ZNF607 (zinc finger protein 607)
Signalling relations curated in SPIKE. Organism: Homo sapiens.

Interacts with: MDFI (IP) [PMID 16189514, 16713569]